2,3-di-(9Z)-octadecenoyl-sn-glycerol + H2O = 2-(9Z-octadecenoyl)-glycerol + (9Z)-octadecenoate + H(+)
Rhea reaction RHEA:38383

Participants:
- 2,3-di-(9Z)-octadecenoyl-sn-glycerol [2,3-dioleoyl-sn-glycerol]: CHEBI:75824; formula C39H72O5, charge 0; SMILES CCCCCCCC/C=C\CCCCCCCC(=O)OC[C@@H](CO)OC(=O)CCCCCCC/C=C\CCCCCCCC
- H2O [water]: CHEBI:15377; formula H2O, charge 0; SMILES O
- 2-(9Z-octadecenoyl)-glycerol [2-oleoylglycerol]: CHEBI:73990; formula C21H40O4, charge 0; SMILES CCCCCCCC/C=C\CCCCCCCC(=O)OC(CO)CO
- (9Z)-octadecenoate [oleate]: CHEBI:30823; formula C18H33O2, charge -1; SMILES CCCCCCCC/C=C\CCCCCCCC(=O)[O-]
- H(+) [hydron]: CHEBI:15378; formula H, charge 1; SMILES [H+]
Reaction SMILES (left to right): CCCCCCCC/C=C\CCCCCCCC(=O)OC[C@@H](CO)OC(=O)CCCCCCC/C=C\CCCCCCCC.[H]O[H]>>CCCCCCCC/C=C\CCCCCCCC(=O)OC(CO)CO.CCCCCCCC/C=C\CCCCCCCC(=O)[O-].[H+]
Status: approved, chemically balanced.
Gene Ontology function: GO:0120516 diacylglycerol lipase activity
Specific form of: a 2,3-diacyl-sn-glycerol + H2O = a 2-acylglycerol + a fatty acid + H(+) (RHEA:38483); di-(9Z)-octadecenoylglycerol + H2O = (9Z-octadecenoyl)-glycerol + (9Z)-octadecenoate + H(+) (RHEA:47868)

Enzymes curated in Swiss-Prot (6 proteins, 6 organisms):
- Homo sapiens (Human): LIPE, Hormone-sensitive lipase (Q05469; physiological direction left-to-right; experimental; PMID:19800417)
- Bos taurus (Bovine): LIPE, Hormone-sensitive lipase (P16386; physiological direction left-to-right; by similarity)
- Ictidomys tridecemlineatus (Thirteen-lined ground squirrel) (Spermophilus tridecemlineatus): LIPE, Hormone-sensitive lipase (Q9R101; physiological direction left-to-right; by similarity)
- Mus musculus (Mouse): Lipe, Hormone-sensitive lipase (P54310; physiological direction left-to-right; by similarity)
- Rattus norvegicus (Rat): Lipe, Hormone-sensitive lipase (P15304; physiological direction left-to-right; by similarity)
- Sus scrofa (Pig): LIPE, Hormone-sensitive lipase (Q68J42; physiological direction left-to-right; by similarity)

Literature: PMID:19800417
